Cancer-Associated Fibroblast (CAF) Heterogeneity and Targeting Therapy of CAFs in Pancreatic Cancer
Cancer-Associated Fibroblast (CAF) Heterogeneity and Targeting Therapy of CAFs in Pancreatic Cancer. Xinglong Geng, et al. Front Cell Dev Biol. 2021;9:655152. PMC8319605, F3

Target IL1/LIF/JAK/STAT 3 pathway, which could activate iCAFs in pancreas. It may become potentially effective targeted therapies for PDAC. IL-1β, interleukin-1β; IL-1R, interleukin-1 receptor; LIF, leukemia inhibitory factor; JAK, Janus kinase; STAT 3, signal transducer and activator of transcription 3; iCAFs, inflammatory cancer-associated fibroblasts.

Text mining of the figure suggests these Homo sapiens genes: IL18, TBX1, JAK1, JAK2, JAK3, TYK2, IL1A, IL1B, LIF, SOAT1, STAT1, STAT2, STAT3, STAT4, STAT6, STAT5A, STAT5B
